Pathway figure: Proteomic Analysis in Nitrogen-Deprived Isochrysis galbana during Lipid Accumulation
Paper: Proteomic Analysis in Nitrogen-Deprived Isochrysis galbana during Lipid Accumulation. Pingping Song, et al. PLoS One. 2013;8(12):e82188. PMC3855430, F4

Caption: galbana: ① the glycolytic pathway, and involved enzymes GAPDH, PGK and enolase. the citrate transport system, and the involved enzyme CS. the TCA cycle, and the involved enzymes CS and FH. the glyoxylate cycle, and the involved enzymes AST, CS and FH. the pathways of cysteine (sulfur assimilation), glutathione and ethylene biosynthesis, and the involved enzymes OAS-L, ATPS, GS and ACC synthase.
